MNXR184363: reaction in the MetaNetX namespace

Reaction: 2 D-phenylalanyl-L-prolyl-L-valyl-L-ornithyl-L-leucyl-[NRPS-pcp] (MNXM11727) = 2 ACP (MNXM740696) + gramicidin S (MNXM98438)
Not balanced or not checked.
Compounds:
- D-phenylalanyl-L-prolyl-L-valyl-L-ornithyl-L-leucyl-[NRPS-pcp] (MNXM11727; metacycM:Gramicidin-Pentapeptidyl-Acps), C44H73N9O13PS*2, charge 1, SMILES [*]N[C@@H](COP(=O)([O-])OCC(C)(C)[C@@H](O)C(=O)NCCC(=O)NCCSC(=O)[C@H](CC(C)C)NC(=O)[C@H](CCC[NH3+])NC(=O)[C@@H](NC(=O)C1CCCN1C(=O)[C@H]([NH3+])CC1=CC=CC=C1)C(C)C)C([*])=O
- ACP (MNXM740696; seedM:cpd11493)
- gramicidin S (MNXM98438; chebi:5530), C60H92N12O10, charge 0, SMILES CC(C)C[C@@H]1NC(=O)[C@H](CCCN)NC(=O)[C@H](C(C)C)NC(=O)[C@@H]2CCCN2C(=O)[C@@H](CC2=CC=CC=C2)NC(=O)[C@H](CC(C)C)NC(=O)[C@H](CCCN)NC(=O)[C@H](C(C)C)NC(=O)[C@@H]2CCCN2C(=O)[C@@H](CC2=CC=CC=C2)NC1=O

The same reaction in each source database:
- ModelSEED rxn42007: 2 5-amino-2-(2-{[1-(2-amino-3-phenylpropanoyl)pyrrolidin-2-yl]formamido}-3-methylbutanamido)-N-(5-methyl-2-oxohexan-3-yl)pentanamide-[acp] = 2 H+ + Gramicidin S + 2 ACP
